Candidate Homo sapiens genes, from OCR of the figure and alias matching: PDCD1LG2, CD274, CD80, PDCD1, APC

Caption: There are two different ways of blocking the PD-1 pathway. By blocking PD-L1, the antibody blocks the binding of PD-L1 to its known receptors, PD-1 and B7.1. However, the antibody does not block the binding of PD-1 to its other ligand PD-L2. Alternatively by blocking PD-1, an anti–PD-1antibody blocks the binding of PD-1 to both of its ligands, PD-L1 and PD-L2. However, the anti–PD-1antibodies do not block the binding of PD-L1 to B7.1. These differences in blockade may or may not be clinically relevant. Further studies are needed to compare the efficacy and possible toxicity differences in these two ways of blocking the same pathway.
Paper: Immune Checkpoint Blockade: The Hope for Immunotherapy as a Treatment of Lung Cancer?. Julie R. Brahmer. Semin Oncol. ;41(1):126-132. PMC4732704, F1
Pathway figure: There are two different ways of blocking the PD-1 pathway
